Organism: Escherichia coli O81 (strain ED1a)

Sub-pathway: D-ribose 5-phosphate from D-ribulose 5-phosphate (non-oxidative stage)
Step 1 of 1: Ribose-5-phosphate isomerase A, gene rpiA (ECED1_3372), UniProt B7MZL0, EC 5.3.1.6
  aldehydo-D-ribose 5-phosphate = D-ribulose 5-phosphate [RHEA:14657]
  Function: Catalyzes the reversible conversion of ribose-5-phosphate to ribulose 5-phosphate.
  Evidence for the pathway: by sequence model

Sub-pathway: D-ribulose 5-phosphate from D-glucose 6-phosphate (oxidative stage)
Step 2 of 3: 6-phosphogluconolactonase, gene pgl (ECED1_0729), UniProt B7MPQ2, EC 3.1.1.31
  6-phospho-D-glucono-1,5-lactone + H2O = 6-phospho-D-gluconate + H(+) [RHEA:12556]
  Function: Catalyzes the hydrolysis of 6-phosphogluconolactone to 6-phosphogluconate.
  Evidence for the pathway: by sequence model

Pathway: pentose phosphate pathway (carbohydrate degradation) in Escherichia coli O81 (strain ED1a).
